Possible Homo sapiens genes, matched automatically to the figure's text: CPT1A, LCK, CD28, ZAP70, PC

Caption: Upon TCR and CD28 engagement, CTLA-4 is rapidly up-regulated and binds with high affinity to B7 molecules. This leads to the CTLA-4 cytoplasmic tail recruitment of tyrosine phosphatases (SHP-1, SHP-2 and PP2a) that switch off TCR/CD28 downstream signaling pathways, otherwise promoting cell proliferation, differentiation, motility, acquisition of effector functions and glycolysis. On the other hand, PD-1 engagement induces LCK to phosphorylate its cytoplasmic tail with the consequent recruitment of tyrosine phosphatases (in particular SHP-2), which, besides down-regulating TCR/CD28 activation, reduces phosphorylation of PD-1 itself. PD-1 downstream signaling pathway also leads to Cpt1a up-regulation and promotes fatty acid oxidation (FAO).
Paper: Emerging concepts for immune checkpoint blockade-based combination therapies. Roberta Zappasodi, et al. Cancer Cell. ;33(4):581-598. PMC5896787, F2
Pathway figure: Emerging concepts for immune checkpoint blockade-based combination therapies
